Taffi2014 - Extension of metabolic reconstruction of Pseudomonas putida KT2440 with aerobic pathway of PCBs degradation (BioModels MODEL1407250000): Fatty Acid Metabolism
Organism: Pseudomonas putida
36 reactions and 12 genes.

1. 3-hydroxyacyl-CoA dehydratase (3-hydroxybutanoyl-CoA) (ECOAH1), EC 4.2.1.17
   (S)-3-Hydroxybutanoyl-CoA <=> Crotonoyl-CoA + H2O  (cytoplasm)
   Genes: (PP_2217) or (PP_2136)
   Evidence: PMID 11251808

2. acyl-CoA dehydrogenase (butanoyl-CoA) (ACOAD1f), EC 1.3.99.2
   Butanoyl-CoA + FAD <=> Crotonoyl-CoA + FADH2  (cytoplasm)
   Genes: (PP_1893) or (PP_2216)
   Evidence: PMID 12534463, 16024185

3. 3-hydroxyacyl-CoA dehydratase (3-hydroxyhexanoyl-CoA) (ECOAH2), EC 4.2.1.17
   (S)-3-Hydroxyhexanoyl-CoA <=> H2O + trans-Hex-2-enoyl-CoA  (cytoplasm)
   Genes: (PP_2217) or (PP_2136)
   Evidence: PMID 11251808

4. acyl-CoA dehydrogenase (hexanoyl-CoA) (ACOAD2f), EC 1.3.99.3
   FAD + Hexanoyl-CoA (n-C6:0CoA) <=> FADH2 + trans-Hex-2-enoyl-CoA  (cytoplasm)
   Genes: (PP_2216) or (PP_1893)
   Evidence: PMID 12534463, 16024185

5. 3-hydroxyacyl-CoA dehydratase (3-hydroxyoctanoyl-CoA) (ECOAH3), EC 4.2.1.17
   (S)-3-Hydroxyoctanoyl-CoA <=> H2O + trans-Oct-2-enoyl-CoA  (cytoplasm)
   Genes: (PP_2136) or (PP_2217)
   Evidence: PMID 11251808

6. acyl-CoA dehydrogenase (octanoyl-CoA) (ACOAD3f), EC 1.3.99.3
   FAD + Octanoyl-CoA (n-C8:0CoA) <=> FADH2 + trans-Oct-2-enoyl-CoA  (cytoplasm)
   Genes: PP_1893
   Evidence: PMID 12534463

7. 3-hydroxyacyl-CoA dehydratase (3-hydroxydecanoyl-CoA) (ECOAH4), EC 4.2.1.17
   (S)-3-Hydroxydecanoyl-CoA <=> trans-Dec-2-enoyl-CoA + H2O  (cytoplasm)
   Genes: (PP_2136) or (PP_2217)
   Evidence: PMID 11251808

8. acyl-CoA dehydrogenase (decanoyl-CoA) (ACOAD4f), EC 1.3.99.3
   Decanoyl-CoA (n-C10:0CoA) + FAD <=> trans-Dec-2-enoyl-CoA + FADH2  (cytoplasm)
   Genes: PP_1893
   Evidence: PMID 12534463

9. 3-hydroxyacyl-CoA dehydratase (3-hydroxydodecanoyl-CoA) (ECOAH5), EC 4.2.1.17
   (S)-3-Hydroxydodecanoyl-CoA <=> trans-Dodec-2-enoyl-CoA + H2O  (cytoplasm)
   Genes: (PP_2217) or (PP_2136)
   Evidence: PMID 11251808

10. acyl-CoA dehydrogenase (dodecanoyl-CoA) (ACOAD5f), EC 1.3.99.3
   Dodecanoyl-CoA (n-C12:0CoA) + FAD <=> trans-Dodec-2-enoyl-CoA + FADH2  (cytoplasm)
   Genes: PP_1893
   Evidence: PMID 12534463

11. 3-hydroxyacyl-CoA dehydratase (3-hydroxytetradecanoyl-CoA) (ECOAH6), EC 4.2.1.17
   (S)-3-Hydroxytetradecanoyl-CoA <=> H2O + trans-Tetradec-2-enoyl-CoA  (cytoplasm)
   Genes: (PP_2217) or (PP_2136)
   Evidence: PMID 11251808

12. acyl-CoA dehydrogenase (tetradecanoyl-CoA) (ACOAD6f), EC 1.3.99.3
   FAD + Tetradecanoyl-CoA (n-C14:0CoA) <=> FADH2 + trans-Tetradec-2-enoyl-CoA  (cytoplasm)
   Genes: PP_1893
   Evidence: PMID 12534463

13. 3-hydroxyacyl-CoA dehydratase (3-hydroxyhexadecanoyl-CoA) (ECOAH7), EC 4.2.1.17
   (S)-3-Hydroxyhexadecanoyl-CoA <=> H2O + trans-Hexadec-2-enoyl-CoA  (cytoplasm)
   Genes: (PP_2217) or (PP_2136)
   Evidence: PMID 11251808

14. acyl-CoA dehydrogenase (hexadecanoyl-CoA) (ACOAD7f), EC 1.3.99.3
   FAD + Palmitoyl-CoA (n-C16:0CoA) <=> FADH2 + trans-Hexadec-2-enoyl-CoA  (cytoplasm)
   Genes: PP_1893
   Evidence: PMID 12534463

15. fatty-acid-CoA ligase (decanoate transport via vectoral Co-A coupling) (FACOAL100t2pp), EC 6.2.1.3
   ATP [cytoplasm] + CoA [cytoplasm] + Decanoate (n-C10:0) [periplasm] + H+ [periplasm] => AMP [cytoplasm] + Decanoyl-CoA (n-C10:0CoA) [cytoplasm] + H+ [cytoplasm] + Diphosphate [cytoplasm]
   Genes: (PP_4549 or PP_2213) or (PP_4550)
   Evidence: PMID 16790016, 11251808

16. fatty-acid-CoA ligase (dodecanoate transport via vectoral Co-A coupling) (FACOAL120t2pp), EC 6.2.1.3
   ATP [cytoplasm] + CoA [cytoplasm] + Dodecanoate (n-C12:0) [periplasm] + H+ [periplasm] => AMP [cytoplasm] + Dodecanoyl-CoA (n-C12:0CoA) [cytoplasm] + H+ [cytoplasm] + Diphosphate [cytoplasm]
   Genes: (PP_4550) or (PP_2213 or PP_4549)
   Evidence: PMID 16790016, 11251808

17. fatty-acid-CoA ligase (tetradecanoate transport via vectoral Co-A coupling) (FACOAL140t2pp), EC 6.2.1.3
   ATP [cytoplasm] + CoA [cytoplasm] + H+ [periplasm] + tetradecanoate (n-C14:0) [periplasm] => AMP [cytoplasm] + H+ [cytoplasm] + Diphosphate [cytoplasm] + Tetradecanoyl-CoA (n-C14:0CoA) [cytoplasm]
   Genes: (PP_4550) or (PP_2213 or PP_4549)
   Evidence: PMID 16790016, 11251808

18. fatty-acid-CoA ligase (hexadecanoate transport via vectoral Co-A coupling) (FACOAL160t2pp), EC 6.2.1.3
   ATP [cytoplasm] + CoA [cytoplasm] + H+ [periplasm] + Hexadecanoate (n-C16:0) [periplasm] => AMP [cytoplasm] + H+ [cytoplasm] + Palmitoyl-CoA (n-C16:0CoA) [cytoplasm] + Diphosphate [cytoplasm]
   Genes: (PP_4550) or (PP_2213 or PP_4549)
   Evidence: PMID 16790016, 11251808

19. fatty-acid-CoA ligase (hexanoate transport via vectoral Co-A coupling) (FACOAL60t2pp), EC 6.2.1.3
   ATP [cytoplasm] + CoA [cytoplasm] + H+ [periplasm] + Hexanoate (n-C6:0) [periplasm] => AMP [cytoplasm] + H+ [cytoplasm] + Hexanoyl-CoA (n-C6:0CoA) [cytoplasm] + Diphosphate [cytoplasm]
   Genes: (PP_4550) or (PP_2213 or PP_4549)
   Evidence: PMID 16790016, 11251808

20. fatty-acid-CoA ligase (octanoate transport via vectoral Co-A coupling) (FACOAL80t2pp), EC 6.2.1.3
   ATP [cytoplasm] + CoA [cytoplasm] + H+ [periplasm] + octanoate (n-C8:0) [periplasm] => AMP [cytoplasm] + H+ [cytoplasm] + Octanoyl-CoA (n-C8:0CoA) [cytoplasm] + Diphosphate [cytoplasm]
   Genes: (PP_4550) or (PP_2213 or PP_4549)
   Evidence: PMID 16790016, 11251808

21. 3-hydroxyacyl-CoA dehydrogenase (acetoacetyl-CoA) (HACD1i), EC 1.1.1.35
   (S)-3-Hydroxybutanoyl-CoA + NAD+ => Acetoacetyl-CoA + H+ + NADH  (cytoplasm)
   Genes: (PP_2136) or (PP_2214)
   Evidence: PMID 11251808

22. acetyl-CoA C-acetyltransferase (ACACT1r), EC 2.3.1.9
   2 Acetyl-CoA <=> Acetoacetyl-CoA + CoA  (cytoplasm)
   Genes: PP_2051
   Evidence: PMID 12534463

23. 3-ketoacyl-CoA thiolase (KAT1), EC 2.3.1.16
   Acetoacetyl-CoA + CoA => 2 Acetyl-CoA  (cytoplasm)
   Genes: (PP_2137) or (PP_2215)
   Evidence: PMID 11251808

24. 3-hydroxyacyl-CoA dehydrogenase (3-oxohexanoyl-CoA) (HACD2i), EC 1.1.1.35
   (S)-3-Hydroxyhexanoyl-CoA + NAD+ => 3-Oxohexanoyl-CoA + H+ + NADH  (cytoplasm)
   Genes: (PP_2136) or (PP_2214)
   Evidence: PMID 11251808

25. 3-ketoacyl-CoA thiolase (KAT2), EC 2.3.1.16
   3-Oxohexanoyl-CoA + CoA => Acetyl-CoA + Butanoyl-CoA  (cytoplasm)
   Genes: (PP_2137) or (PP_2215)
   Evidence: PMID 11251808

26. 3-hydroxyacyl-CoA dehydrogenase (3-oxooctanoyl-CoA) (HACD3i), EC 1.1.1.35
   (S)-3-Hydroxyoctanoyl-CoA + NAD+ => 3-Oxooctanoyl-CoA + H+ + NADH  (cytoplasm)
   Genes: (PP_2136) or (PP_2214)
   Evidence: PMID 11251808

27. 3-ketoacyl-CoA thiolase (KAT3), EC 2.3.1.16
   3-Oxooctanoyl-CoA + CoA => Acetyl-CoA + Hexanoyl-CoA (n-C6:0CoA)  (cytoplasm)
   Genes: PP_2137
   Evidence: PMID 11251808

28. 3-hydroxyacyl-CoA dehydrogenase (3-oxodecanoyl-CoA) (HACD4i), EC 1.1.1.35
   (S)-3-Hydroxydecanoyl-CoA + NAD+ => 3-Oxodecanoyl-CoA + H+ + NADH  (cytoplasm)
   Genes: (PP_2136) or (PP_2214)
   Evidence: PMID 11251808

29. 3-ketoacyl-CoA thiolase (KAT4), EC 2.3.1.16
   3-Oxodecanoyl-CoA + CoA => Acetyl-CoA + Octanoyl-CoA (n-C8:0CoA)  (cytoplasm)
   Genes: PP_2137
   Evidence: PMID 11251808

30. 3-hydroxyacyl-CoA dehydrogenase (3-oxododecanoyl-CoA) (HACD5i), EC 1.1.1.35
   (S)-3-Hydroxydodecanoyl-CoA + NAD+ => 3-Oxododecanoyl-CoA + H+ + NADH  (cytoplasm)
   Genes: (PP_2136) or (PP_2214)
   Evidence: PMID 11251808

31. 3-ketoacyl-CoA thiolase (KAT5), EC 2.3.1.16
   3-Oxododecanoyl-CoA + CoA => Acetyl-CoA + Decanoyl-CoA (n-C10:0CoA)  (cytoplasm)
   Genes: PP_2137
   Evidence: PMID 11251808

32. 3-hydroxyacyl-CoA dehydrogenase (3-oxotetradecanoyl-CoA) (HACD6i), EC 1.1.1.35
   (S)-3-Hydroxytetradecanoyl-CoA + NAD+ => 3-Oxotetradecanoyl-CoA + H+ + NADH  (cytoplasm)
   Genes: (PP_2136) or (PP_2214)
   Evidence: PMID 11251808

33. 3-ketoacyl-CoA thiolase (KAT6), EC 2.3.1.16
   3-Oxotetradecanoyl-CoA + CoA => Acetyl-CoA + Dodecanoyl-CoA (n-C12:0CoA)  (cytoplasm)
   Genes: PP_2137
   Evidence: PMID 11251808

34. 3-hydroxyacyl-CoA dehydrogenase (3-oxohexadecanoyl-CoA) (HACD7i), EC 1.1.1.35
   (S)-3-Hydroxyhexadecanoyl-CoA + NAD+ => 3-Oxohexadecanoyl-CoA + H+ + NADH  (cytoplasm)
   Genes: (PP_2214) or (PP_2136)
   Evidence: PMID 11251808

35. 3-ketoacyl-CoA thiolase (KAT7), EC 2.3.1.16
   3-Oxohexadecanoyl-CoA + CoA => Acetyl-CoA + Tetradecanoyl-CoA (n-C14:0CoA)  (cytoplasm)
   Genes: PP_2137
   Evidence: PMID 11251808

36. Rubredoxin-NAD reductase reversible (RNADRr), EC 1.18.1.1
   NADH + Oxidized rubredoxin <=> H+ + NAD+ + Reduced rubredoxin  (cytoplasm)
   Genes: PP_5314
   Evidence: PMID 10727934, 12534463

Genes: PP_2051, PP_1893, PP_2216, PP_2217, PP_2136, PP_4549, PP_2213, PP_4550, PP_2214, PP_2137, PP_2215, PP_5314